Reaction: Na(+) (MNXM27) [side 1] + L-glutamine (MNXM37) [side 2] + L-phenylalanine (MNXM741664) [side 1] = Na(+) (MNXM27) [side 2] + L-glutamine (MNXM37) [side 1] + L-phenylalanine (MNXM741664) [side 2]
Mass and charge balanced. Transport between compartments.
Compounds:
- Na(+) (MNXM27; chebi:29101), Na, charge 1, SMILES [Na+]
- L-glutamine (MNXM37; chebi:58359), C5H10N2O3, charge 0, SMILES NC(=O)CC[C@H]([NH3+])C(=O)[O-]
- L-phenylalanine (MNXM741664; chebi:58095), C9H11NO2, charge 0, SMILES [NH3+][C@@H](CC1=CC=CC=C1)C(=O)[O-]

The same reaction in each source database:
- BiGG: Sodium [cytosol] + L-Phenylalanine [cytosol] + L-Glutamine [extracellular] = L-Glutamine [cytosol] + Sodium [extracellular] + L-Phenylalanine [extracellular]
- VMH: Sodium [extracellular] + L-glutamine [cytosol] + L-phenylalanine [extracellular] => Sodium [cytosol] + L-glutamine [extracellular] + L-phenylalanine [cytosol]

Names: Y+LAT2 Utilized transport

Source identifiers: BiGG r1764, VMH r1764
MetaNetX MNXR105691
